Pathway figure: Insulin/IGF1 signalling pathways and AD
Paper: Cardiovascular Dementia - A Different Perspective. Udhaya Kumari, et al. Open Biochem J. 2010;4:29-52. PMC2864432, Fig. (3)
Text mining of the figure suggests these Homo sapiens genes: IGF1, IGF1R, SHE, GRB2, BAD

Caption: Insulin/IGF1 signalling pathways and AD. Insulin or IGF1 binds with its respective specific receptor sites to activate the IRS proteins that enter the PI3K and PKB/AKT pathways. These pathways cross the GSK-3 and thereby produce the Tau hyper-phosphorylation characteristic for AD. The alternative pathway leads to Shc, Grb2/SOS, Ras, Raf, MAPK activation and gene expression. The absence of IGF1 leads to decreased glucose uptake, decreased glycogen and protein synthesis, an increased level of AGEs, increased Tau phosphorylation and thus increased apoptosis.
